SPATA13
Organism: Homo sapiens
Identifier: Q96N96
Protein name: Spermatogenesis-associated protein 13

Regulation collected from pathway and interaction resources:
MYC (Myc proto-oncogene protein) activates SPATA13 [SPIKE; PMID 17093053]
PPP1R9B (Neurabin-2) activates SPATA13 [SIGNOR; PMID 19151759]
Signalling regulators without a cited paper, each activates SPATA13: APC2 [KEGG]
E2F4 (Transcription factor E2F4) regulates transcription of SPATA13 [HTRIdb; PMID 17531812]
FOXP3 (Forkhead box protein P3) regulates transcription of SPATA13 [HTRIdb; PMID 20554955]
Binding partners, no direction known: APC [HINT, IntAct, Lit-BM-17, Wang; PMID 17145773, 17599059]

Intercellular roles and location: intracellular